Candidate Homo sapiens genes, from OCR of the figure and alias matching: FHIT, POLK, BAX, CDK2, CASP3, APAF1, SKP2, MYC, PTEN, MALL

Caption: The KEGG pathway of pathways in small cell lung cancer.
Paper: High GJB2 mRNA expression and its prognostic significance in lung adenocarcinoma: a study based on the TCGA database. Yun Tang, et al. Medicine (Baltimore). 2020 Apr;99(14):e19054. PMC7220691, Figure 4
Pathway figure: KEGG pathway of pathways in small cell lung cancer
